Candidate Homo sapiens genes, from OCR of the figure and alias matching: PC, NRAS, TFRC, PAK2, SLA, IDE, RHO, JUN, BRAF, SOST, RALA, ACTB, HCK, CCNC, APC, CDK2

Caption: (A) The biological network of 171 gene signatures identified in the breast cancer data set using our approach. Each gene is labeled as different colors based on it biological function annotation derived from its gene ontology terms. (B) The pathway organization of identified gene signatures involved in 36 human biological pathways when they were mapped to the Reactome database .
Paper: CAERUS: Predicting CAncER oUtcomeS Using Relationship between Protein Structural Information, Protein Networks, Gene Expression Data, and Mutation Data. Kelvin Xi Zhang, et al. PLoS Comput Biol. 2011 Mar;7(3):e1001114. PMC3068924, Figure 4
Pathway figure: CAERUS: Predicting CAncER oUtcomeS Using Relationship between Protein Structural Information, Protein Networks, Gene Expression Data, and Mutation Data
